Caption: Inflammation model in Meniere’s disease (MD). (A) TWEAK/Fn14 pathway activates non-canonical NF-κB signaling in lymphoid cells in MD. (B) Potential sites of inflammatory damage are the blood–brain barrier (BBB), the endolymphatic sac, the spiral ligament, and the reticular lamina in the neurosensory epithelium of the cochlea.
Paper: Regulation of Fn14 Receptor and NF-κB Underlies Inflammation in Meniere’s Disease. Lidia Frejo, et al. Front Immunol. 2017;8:1739. PMC5733484, F6
Pathway figure: Inflammation model in Meniere’s disease (MD)
